Caption: Neuroprotection mediated by KYNA against neurotoxic effects of QUIN, mediated by microglia and astrocyte activation. Legend: PD—Parkinson’s disease, NMDA—N-methyl-D-aspartate receptor, KYNA—kynurenic acid, QUIN—quinolinic acid, ↑ increased expression.
Paper: The Footprint of Kynurenine Pathway in Neurodegeneration: Janus-Faced Role in Parkinson’s Disorder and Therapeutic Implications. Tapan Behl, et al. Int J Mol Sci. 2021 Jul;22(13):6737. PMC8268239, F4
Pathway figure: Footprint of Kynurenine Pathway in Neurodegeneration: Janus-Faced Role in Parkinson’s Disorder and Therapeutic Implications
